LINC00440 (Homo sapiens): relations recorded in Comparative Toxicogenomics Database

LINC00440 is affected by methylisothiazolinone [PMID 31629900].